Pathway figure: The l-lysine degradation pathway in HD73
Paper: Transcription of the Lysine-2,3-Aminomutase Gene in the kam Locus of Bacillus thuringiensis subsp. kurstaki HD73 Is Controlled by Both σ54 and σK Factors. Zhe Zhang, et al. J Bacteriol. 2014 Aug;196(16):2934-2943. PMC4135644, F6

Caption: The l-lysine degradation pathway in HD73. l-Lysine is converted to β-lysine by a lysine-2,3-aminomutase (KamA) that is subsequently acetylated to Nε-acetyl-β-lysine by the action of an acetyltransferase (YodP); Nε-acetyl-l-β-lysine is deaminated to 3-keto-6-acetamidohexanoate by an Nε-acetyl-β-lysine transaminase (YodT) in the presence of 2-ketoglutarate. The conversion of 3-keto-6-acetamidohexanoate and acetyl-CoA to 4-acetamidobutyryl-CoA and acetoacetate is catalyzed by a 3-keto-6-acetamidohexanoate cleavage enzyme (YodS and YodR); 4-acetamidobutyryl-CoA deacetylase (YodQ) converts 4-acetamidobutyryl-CoA to 4-aminobutyrate. 4-Aminobutyrate is readily converted via succinic semialdehyde to succinate, which is called GABA shunt. The succinate product will enter the tricarboxylic acid (TCA) cycle. The encoding genes are annotated in parentheses, and the dashed arrows marked the genes controlled by σ54.
